Acetyl-CoA biosynthesis in Synechocystis sp. (strain ATCC 27184 / PCC 6803 / Kazusa)

Class: Metabolic intermediate biosynthesis

Sub-pathway: acetyl-CoA from acetate
Step 1 of 2: Acetate kinase, gene ackA (sll1299), UniProt P73162, EC 2.7.2.1
  acetate + ATP = acetyl phosphate + ADP [RHEA:11352]
  Cofactors: Mg(2+), Mn(2+)
  Location: Cytoplasm
  Function: Catalyzes the formation of acetyl phosphate from acetate and ATP. Can also catalyze the reverse reaction.
  Evidence for the pathway: by sequence model
Step 2 of 2: Phosphate acetyltransferase, gene pta (slr2132), UniProt P73662, EC 2.3.1.8
  acetyl-CoA + phosphate = acetyl phosphate + CoA [RHEA:19521]
  Location: Cytoplasm
  Function: Involved in acetate metabolism.
